Pathway figure: The model of miR‐520b regulating NSCLC tumourigenesis
Paper: MiR‐520b promotes the progression of non‐small cell lung cancer through activating Hedgehog pathway. Xiaoming Liu, et al. J Cell Mol Med. 2019 Jan;23(1):205-215. PMC6307803, F6
Candidate Homo sapiens genes, from OCR of the figure and alias matching: SPOP, GLI2, GLI3

Caption: The model of miR‐520b regulating NSCLC tumourigenesis. (A) In normal lung cells, SPOP ubiquitinates GLI2/3, resulting in GLI2/3 degradation and Hh pathway suppression. Under this condition, Hh pathway activity keeps at the basal level. (B) In NSCLC cells, miR‐520b is up‐regulated and targets SPOP mRNA, removing SPOP‐mediated GLI2/3 destabilization. In turn, Hh pathway is hyperactivated
